A biochemical reaction

Equation
Apulose 4-phosphate + D-Glyceraldehyde 3-phosphate <=> D-Xylulose 5-phosphate + Glycerone phosphate

Compounds
* Glycerone phosphate (C00111, C3H7O6P)
* D-Glyceraldehyde 3-phosphate (C00118, C3H7O6P)
* D-Xylulose 5-phosphate (C00231, C5H11O8P)
* Apulose 4-phosphate (C22318, C5H11O8P)

The reaction described above: apulose-4-phosphate:D-glyceraldehyde-3-phosphate glycolaldehydetransferase
KEGG reaction R12668

Enzymes
* apulose-4-phosphate transketolase (EC 2.2.1.13)
